OptFlux repository model iCM925: Lysine degradation /// Tropane, piperidine and pyridine alkaloid biosynthesis
Organism: an organism that the file does not name
1 reaction and 1 gene.

- h + lys-L => 15dap + co2 in the cytoplasm. Lysine decarboxylase (EC 4.1.1.18), encoded by Cbei_4154.